IFN-Is stimulate MZ B cells to activate TFH cell response to drive SjD and possibly other B cell autoimmune diseases
Not Marginal but Central: Type I Interferons Unleash Marginal Zone B
Cells in Sjögren’s Disease. Alice Werynski, et al. Cell Mol Immunol. 2025 Dec;22(12). PMC12626403, F1

IFN-Is in response to STING or other PRR activation by experimental, endogenous or microbial ligands in local or systemic innate immune cells, such as pDCs and monocytes (Mo), stimulates MZ B cell entry into follicles to enhance TFH responses which involves the induction of CXCR5 and IL-6 expression by MZ B cells. This IFN-I–MZ B cell–TFH cell pathway is critical for the development of mouse ESS and may have an important role in human SjD, although it remains to be studied whether this pathway also activates autoreactive FO B cell responses via TFH cells and stimulates MZ B cell infiltration into the salivary glands. Co-targeting IFN-I production (a) and signaling (b) has synergistic efficacy in preventing ESS. In addition, targeting the interaction of B cells with TFH cells (c) has shown efficacy in recent SjD clinical trials

Automatic matches of the figure's words to Homo sapiens gene names (unchecked): PDC, CXCR5, TH, PC
